Pathway figure: Increased Phosphatase of Regenerating Liver-1 by Placental Stem Cells Promotes Hepatic Regeneration in a Bile-Duct-Ligated Rat Model
Paper: Increased Phosphatase of Regenerating Liver-1 by Placental Stem Cells Promotes Hepatic Regeneration in a Bile-Duct-Ligated Rat Model. Jong Ho Choi, et al. Cells. 2021 Oct;10(10):2530. PMC8533985, F7
Text mining of the figure suggests these Homo sapiens genes: RHOA, ROCK1, MSC

Caption: A proposed model of CP-MSC-induced hepatic regeneration through regulation of PRL-1 expression. Migration of transplanted CP-MSCs to the damaged liver tissues was regulated by a PRL-1-mediated Rho family signaling pathway. Engrafted CP-MSCs stimulated hepatic regeneration in damaged liver tissues through increased PRL-1 expression and enhanced hepatic proliferation.
